# 1,4,5,6-tetrahydro-6-oxonicotinate:ferredoxin oxidoreductase
KEGG reaction R03164

[Equation]
6-Hydroxynicotinate + Reduced ferredoxin <=> 6-Oxo-1,4,5,6-tetrahydronicotinate + Oxidized ferredoxin

[Compounds]
Reduced ferredoxin (C00138)
Oxidized ferredoxin (C00139)
6-Hydroxynicotinate (C01020, C6H5NO3)
6-Oxo-1,4,5,6-tetrahydronicotinate (C04226, C6H7NO3)

[Substrate-product pairs]
6-Hydroxynicotinate / 6-Oxo-1,4,5,6-tetrahydronicotinate (RC02422)

[Pathways]
Nicotinate and nicotinamide metabolism (map00760)
Microbial metabolism in diverse environments (map01120)

[Enzymes]
6-hydroxynicotinate reductase (EC 1.3.7.1)

[Orthologs]
6-hydroxynicotinate reductase (hnr, K20449)

[Cross-references]
RHEA: 17228

[References]
Alhapel A et al. Molecular and functional analysis of nicotinate catabolism in Eubacterium barkeri. Proc Natl Acad Sci U S A 103:12341-6 (2006) PMID:16894175
